Ganglioside GT1a alpha(t18:0)
=============================

SwissLipids class SLM:000758588.
Synonyms: N-acetyl-alpha-neuraminosyl-(2->3)-beta-D-galactosyl-(1->3)-[N-acetyl-alpha-neuraminosyl-(2->6)]-N-acetyl-beta-D-galactosaminyl-(1->4)-[N-acetyl-alpha-neuraminosyl-(2->3)]-beta-D-galactosyl-(1->4)-beta-D-glucosyl-(1<->1')-ceramide(t18:0)(3-)
Parent class: Ganglioside GT1a alpha
Formula: C78H129N5O48R
SMILES: [C@@]1(O[C@H]2[C@H]([C@H](O[C@H]([C@@H]2O)O[C@@H]3[C@H](O[C@@H](OC[C@@H]([C@@H]([C@@H](CCCCCCCCCCCCCC)O)O)NC(=O)*)[C@@H]([C@H]3O)O)CO)CO)O[C@H]4[C@@H]([C@H]([C@@H](O)[C@H](O4)CO[C@]5(O[C@]([C@@H]([C@H](C5)O)NC(C)=O)([C@@H]([C@H](O)CO)O)[H])C([O-])=O)O[C@@H]6O[C@@H]([C@@H]([C@@H]([C@H]6O)O[C@]7(O[C@]([C@@H]([C@H](C7)O)NC(C)=O)([C@@H]([C@@H](CO)O)O)[H])C([O-])=O)O)CO)NC(C)=O)(O[C@]([C@H](NC(=O)C)[C@H](C1)O)([C@@H]([C@H](O)CO)O)[H])C([O-])=O
ChEBI: CHEBI:141727
Lipid structures in the class: 85